Simplified schematic representation of the main B2-AR-G proteins signalling pathways in bone cells for (A) WT B2-AR cells and (B) in B2-AR rs1991517 Arg16 cells
G-protein coupled receptors synergy in bone health: new avenues for osteoporosis detection and in vitro modeling. Julia V. Sopova, et al. Front Endocrinol (Lausanne). 2025 Nov 27;16(NA). PMC12695586, F6

Simplified schematic representation of the main β2-AR-G proteins signalling pathways in bone cells for (A) WT β2-AR cells and (B) in β2-AR rs1991517 Arg16 cells. (A) β2-AR signalling activation in osteoclasts results in activation of the Gαs-AC-cAMP-PKA cascade and EPAC (exchange protein directly activated by cAMP), which triggers the activation of additional signal transduction pathways, further regulating cell survival, proliferation and differentiation. The activation of PKA results in the activation of transcription factors, including NF-кB and CREB family members. The phosphorylation of CREB by PKA or PKC leads to increased transcription of CREB target genes. In osteoblasts, the main pathways include Gαs/cAMP-PKA and Gαq/PLC-PKC, which activates RUNX2 and Osterix to stimulate bone formation. However, it is still questionable whether β2-AR in Gαq/11 signalling is responsible for the Ca2+ mobilization in osteoblasts. (B) The exact way of alteration in the G-proteins signalling in ADRB2 rs1042713 Arg16 is not known, but reduced Gαs-AC-cAMP activity was demonstrated, suggesting that pro-resorptive cascades can be more active in that case. Solid arrows represent facilitatory cascades. Abbreviations: AC, adenylate cyclase: cAMP, cyclic AMP; IP3, inositol (1, 4, 5)- triphosphate; PLC, phospholipase C, DAG, diacylglycerol; CREB, cAMP response element-binding protein; NF-kB, Nuclear factor kappa B; EGFR, the epidermal growth factor receptor; RhoA, Ras homolog family member (A) Created with BioRender

Automatic matches of the figure's words to Homo sapiens gene names (unchecked): RHOA, EGFR, RUNX2
